Relations of Homo sapiens TYMP in PathBank, through Pathway Commons
The pairs below are inferred automatically from reactions and complexes. Any citations are for those, not for the pair itself.

TYMP catalyses a step that follows the step catalysed by FBP1; MAPK1; MAPK11; MAPK8; MAT2A; MAT2B; MINPP1; PC; PPP1CA; PRKACB.
TYMP catalyses a step that precedes the step catalysed by RBKS.